Inhibition of CYP7B activity leads to decreased reproductive success via decreased locomotor activity
Adverse outcome pathway 218, AOP-Wiki. Short name: Inhibition of CYP7B leads to decreased locomotor activity

Abstract:
This AOP details the downstream events of CYP7B inhibition leading to a decreased locomotor activity that adversely impacts reproductive success. CYP7B is expressed in the brain and catalyzes the conversion of pregnenolone to 7α-hydroxypregnenolone, a neurosteroid that stimulates the release of dopamine in the telencephalon. When released through this pathway, dopamine binds D2 receptor which is involved in locomotor activity induction. Ketoconazole and other azole fungicides are potent inhibitor of cytochrome P450s, including CYP7B. They bind to the heme site of the enzyme preventing its catalytic activity. Exposure to one of these molecules induces a decrease in 7α-hydroxypregnenolone synthesis which, in turn, reduces dopamine release in the telencephalon and limits locomotor activity. Since locomotor activity is closely associated to reproductive success through courtship enhancement (newt), expansion of territory (bird) and homing migration (salmon), its inhibition negatively affects the fitness of animals.
7α-hydroxypregnenolone was recently discovered and its function and regulation remain unclear. The few studies that focused on this neurosteroid and that were used for this AOP are based on in vitro and in vivo experiments in salmon, quail and newt. At present, it is believed that the function of this neurosteroid differs in mammals, which suggest that this AOP is only applicable to non-mammalian vertebrates. Also, the sex applicability of the AOP varies according to species.

Events in order:
1. Molecular initiating event: CYP7B activity, inhibition [molecular level]
2. Key event: 7α-hydroxypregnenolone synthesis in the brain, decreased [cellular level]
3. Key event: Dopamine release in the brain, decreased [tissue level]
4. Key event: Locomotor activity, decreased [individual level]
5. Key event: Decreased, Reproductive Success [individual level]
6. Adverse outcome: Decrease, Population growth rate [population level]

Causal links:
- CYP7B activity, inhibition leads to 7α-hydroxypregnenolone synthesis in the brain, decreased (adjacent, evidence high, quantitative understanding moderate)
- 7α-hydroxypregnenolone synthesis in the brain, decreased leads to Dopamine release in the brain, decreased (adjacent, evidence low, quantitative understanding low)
- Dopamine release in the brain, decreased leads to Locomotor activity, decreased (adjacent, evidence high, quantitative understanding moderate)
- Locomotor activity, decreased leads to Decreased, Reproductive Success (adjacent)
- Decreased, Reproductive Success leads to Decrease, Population growth rate (adjacent)
- CYP7B activity, inhibition leads to Locomotor activity, decreased (non-adjacent, evidence low, quantitative understanding low)
- 7α-hydroxypregnenolone synthesis in the brain, decreased leads to Locomotor activity, decreased (non-adjacent, evidence high, quantitative understanding moderate)

Prototypical stressors: Ketoconazole (CAS 65277-42-1)

Taxa (evidence): Japanese quail, Cynops pyrrhogaster
Life stages: Adult, reproductively mature (high)
Sex: Male (high)

Background:
The stressor identified for this AOP is used as fungicide both in the field for crop protection and in animal against fungus infection. Because it can inhibit various cytochrome P450 enzymes activity, a family of enzymes involved in a plethora of pathways including steroidogenesis, it has the potential to induce many different side effects for animal exposed indirectly through the environment or directly through medical treatment. This AOP targets one of these side effects.

Evidence for chemical initiation (CYP7B activity, inhibition):
The binding of inhibitors to CYP7B is demonstrated in vitro with purified recombinant protein in presence of the inhibitor. Ligand-induced spectral changes is analyzed using spectrophotometric titration as a shift of the heme (Yantsevich et al., 2014).
Ketoconazole and other conazole are known to bind to CYPs preventing its enzymatic activity.
- CYP7B inhibitor (ketoconazole, 10-4 M) decreased the synthesis of 7α-hydroxypregnenolone
- CYP7B inhibitor (intracerebroventricular injection of ketoconazole) decreased the synthesis of 7α-hydroxypregnenolone in the male quail and newt brain, in vivo (Matsunaga et al., 2004; Rose et al., 1997; Tsutsui et al., 2008).
- The heme prosthetic group (catalytic site) of human recombinant CYP7B thightly bound to various imidazole- and triazole-based drugs in an in vitro spectrometric titration assay. The drugs with the highest affinities were the industrial pesticides tebuconazole (0.11 μm), propiconazole (0.13 μm) and the antifungal drugs tioconazole (0.15 μm) and miconazole (0.23 μm). Voriconazole and metyrapone (non-azole compound) also interacted with CYP7B (Yantsevich et al., 2014).

Regulatory relevance (Decrease, Population growth rate):
Maintenance of sustainable fish and wildlife populations (i.e., adequate to ensure long-term delivery of valued ecosystem services) is a widely accepted regulatory goal upon which risk assessments and risk management decisions are based.

Domain of applicability:
Taxons: This AOP is supported with evidence from studies conducted with newt, quail, and salmon. Based on anticipated conservation of the biology associated with the KEs and KERs described, it is presumed to be applicable to all amphibian, bird and migratory teleost fish.
Previous evidence suggest that this AOP is not applicable to mammal. All the key events of this AOP are described or are biologically plausible in mammal, but the relationship between them might differ, as suggested by Yau et al. (2006).
Sex: The sex applicability of this AOP is species-specific. Female quail and newt are insensitive to this MIE in regard to locomotor activity whereas male are highly sensitive. In salmon, both male and female exhibit a decreased locomotor activity with induction of the MIE.
Life Stage: This AOP applies to sexually mature animals since the endpoint is related to reproduction. However, all the key events except “reproductive success, decreased” (event 1141) and and the adverse outcome (event 442) are known to occur in juveniles which suggest that an AOP connecting CYP7B inhibition and decreased locomotor activity in juvenile to an endpoint not sexually-oriented could be built.

Essentiality of the key events:
Few studies measured multiple key events of this AOP. For this reason, the evidence for essentiality of the key events is mainly indirect and provided by a series of antagonist/exogenous supplementation experiments. The animal models used for these investigations were newt, quail, and salmon.
Key event | Essentiality | Rational
MIE Inhibition of CYP7B | Moderate | At present, no CYP7B knock-out experiments were conducted in species of interest. However, several indirect evidences linking CYP7B inhibition to a decreased locomotor activity suggest an important correlation between the two events. CYP7B is the only enzyme able to synthesize 7α-hydroxypregnenolone and this neurosteroid is strongly related to locomotor activity http://www.genome.jp/dbget-bin/www_bget?rn:R08943. Inhibition of CYP7B with intracranial injection of ketoconazole decreased 7α-hydroxypregnenolone synthesis and prevented locomotor activity in newt and quail (Tsutsui et al., 2008, Toyoda et al., 2012). Ketoconazole is a non-specific inhibitor of cytochromes P450 activity known to bind to and inhibit CYP7B both in vitro and in vivo. In salmon, decreased locomotor activity was observed following a depletion of CYP7B substrate (pregnenolone) with intracranial injection of aminoglutethimide, an inhibitor of cytochrome P450 ssc (Haraguchi et al., 2015). Penguins exposed orally to voriconazole, an azole molecule with the same effects as ketoconazole on CYPs activity were lethargic and weak. The side effects dissipated or resolved with discontinuation or dose reduction of voriconazole (Hyatt et al., 2015).
KE1 7α-hydroxypregnenolone, decreased | Strong | Numerous direct evidences connecting this neurosteroid to locomotor activity were described. Intracerebroventricular injection of 7α-hydroxypregnenolone in male chick, salmon, quail, and newt induced spontaneous locomotor activity in a dose-dependent manner. The same treatment had no effect on female. The experiments were conducted during the season (salmon, newt) or the time of the day (chick, quail) with the lowest endogenous locomotor activity (Matsunaga et al., 2004; Tsutsui et al., 2008; Hatori et al., 2011; Toyoda et al., 2012; Haraguchi et al., 2015). Salmon treated with aminoglutethimide to deplete pregnenolone concentration in the brain exhibited increased locomotor activity following intracerebroventricular injection of 7α-hydroxypregnenolone (Haraguchi et al., 2015).
KE2 Dopamine release, decreased | Moderate | There is strong evidence demonstrating the involvement of dopamine in locomotor activity among all vertebrates. However, only indirect evidence relates CYP7B inhibition to a decreased dopamine release. The rational is stronger for 7α-hydroxypregnenolone in relation to dopamine release, although this neurosteroid receptor remains to be identified. Locomotor activity was stimulated in male newt with intracerebroventricular injection of 7α-hydroxypregnenolone. Newt treated with a dopamine D2-like receptor antagonist (haloperidol or sulpiride) prior to receiving 7α-hydroxypregnenolone exhibited no increase in locomotor activity. Inhibition of 7α-hydroxypregnenolone synthesis with aminoglutethimide (pregnenolone depletion) decreases dopamine concentration in the salmon brain. Supplementation with physiological concentration of 7α-hydroxypregnenolone restored dopamine concentration to normal (Haraguchi et al., 2015).
KE3 Locomotor activity, decreased | Strong | All the previous key events can decrease locomotor activity in salmon and male quail, chicken, and newt.

Weight of evidence:
Biological plausibility
This AOP connects the cyp7b catalyzed synthesis on an important neurosteroid to a well characterized sequence of events. For instance, the involvement of dopamine in locomotor activity that in turn impacts on reproductive success is well described and undisputed (Bardo M.T. et al., 1999; Levens et al., 2000). What is less characterized is the relation between 7α-hydroxypregnenolone and dopamine release. Since the neurosteroid receptor has yet to be identified, no direct interaction between 7α-hydroxypregnenolone and dopaminergic neuron has been demonstrated. It is thus possible that an intermediate event takes place in between to indirectly connect the neurosteroid to dopamine release.
In terms of structural plausibility, the brain expresses the steroidogenic enzymes required for pregnenolone synthesis, the main substrate of CYP7B. It also expresses CYP7B which synthesizes high concentration of 7α-hydroxypregnenolone in the diencephalon. This region of the brain is populated by neurons projecting into the striatum which is known to express a high quantity of D1- and D2-like dopamine receptor and control motor activity (Orgen S. et al., 1986; Mezey S. et al., 2002; Callier S. et al., 2003).
Uncertainties or inconsistencies
At present, there are no inconsistencies reported in the literature, but some gaps remain to be filled.
The most important ones are 7α-hydroxypregnenolone receptor localization and the connection between 7α-hydroxypregnenolone and dopamine release discussed in the previous section.
In addition, mammalian CYP7B not only catalyzes the 7α-hydroxylation of pregnenolone but also that of dehydroepiandrosterone (DHEA). Although no clear information reported this enzymatic reaction in the bird, it is plausible that CYP7B catalyzes the hydroxylation of DHEA. Thus, the phenotypic effect of CYP7B inhibition in the brain cannot be uniquely attributed to a depletion in 7α-hydroxypregnenolone. Additionally, ketoconazole is known to inhibit a variety of CYPs, which suggest that animal exposed to it are likely to have several other enzymes inhibited. It is plausible that the impacts of ketoconazole are the result of multiple CYPs inhibition that all converge towards the same phenotype. These off target effects greatly limit the investigations on 7α-hydroxypregnenolone since its concentration cannot be specifically decreased.
If a CYP7B knock-out in the brain was to be performed in an animal species, 7α-hydroxyDHEA supplementation would be required to properly study 7α-hydroxypregnenolone function.

Quantitative considerations:
This information is not available for the moment.